O-succinylbenzoate:CoA ligase (AMP-forming)
KEGG reaction R04030

Equation
ATP + 2-Succinylbenzoate + CoA <=> AMP + Diphosphate + 2-Succinylbenzoyl-CoA

Compounds
ATP (C00002, C10H16N5O13P3)
CoA (C00010, C21H36N7O16P3S)
Diphosphate (C00013, H4P2O7)
AMP (C00020, C10H14N5O7P)
2-Succinylbenzoate (C02730, C11H10O5)
2-Succinylbenzoyl-CoA (C03160, C32H44N7O20P3S)

Substrate-product pairs
CoA / 2-Succinylbenzoyl-CoA (RC00004)
2-Succinylbenzoate / 2-Succinylbenzoyl-CoA (RC00014)

Pathways
Ubiquinone and other terpenoid-quinone biosynthesis (map00130)
Metabolic pathways (map01100)
Biosynthesis of secondary metabolites (map01110)
Biosynthesis of cofactors (map01240)

Modules
Menaquinone biosynthesis, chorismate (+ polyprenyl-PP) => menaquinol (M00116)
Phylloquinone biosynthesis, chorismate (+ phytyl-PP) => phylloquinol (M00932)

Enzymes
o-succinylbenzoate---CoA ligase (EC 6.2.1.26)

Orthologs
o-succinylbenzoate---CoA ligase (menE, K01911): E. coli menE
o-succinylbenzoate---CoA ligase (AAE14, K14760): Arabidopsis AAE14

Cross-references
RHEA: 17012
